Relations of Homo sapiens UGT8 in KEGG, through Pathway Commons
These relations were computed from reaction records, so a cited paper may support only one of the underlying steps.

UGT8 catalyses a step that follows the step catalysed by ENTPD3; EXTL3; GBGT1; GCNT3; GCNT4; GYS2; PLOD3; PNPT1.
UGT8 catalyses a step that precedes the step catalysed by AK3; ENTPD3; ENTPD5; EXTL3; GBGT1; GCNT3; GCNT4; PLOD3; PNPT1.